Montanin A
KEGG compound C09136

Properties:
Formula: C19H20O4
Exact mass: 312.1362
Mol weight: 312.36

Classification:
Phytochemical compounds > Terpenoids > Diterpenoids (C20) > Clerodanes

Cross-references:
CAS: 68370-49-0
PubChem: 11328
ChEBI: 6990
KNApSAcK: C00003456
J-GLOBAL: J19.502B
